Organism: Oceanobacter sp. RED65
Source: RegPrecise 3
Regulator type: Transcription factor
Regulation mode: repressor
Size: 11 genes in 3 operons
Method: comparative genomics reconstruction; positions are relative to the first gene's start codon

Regulated operons:
Operon add
  Site: TCCTGATCAGATAGTCAATT at -35 (score 4.9)
  add (RED65_11380): Adenosine deaminase (EC 3.5.4.4)
Operon pbuT
  Site: TTTTAACCCTCTGGTCAGGT at -127 (score 4.4)
  pbuT (RED65_12897): Xanthine/uracil permease
Operon xdhA-xdhB-xdhC-allC-pucL-pucM-allA-guaD-COG3748
  Sites: AACTGACCATATGGACAGAA at -230 (score 5.4); AGCTGACTAATTGGTCAGAT at -125 (score 5.7)
  xdhA (RED65_04290): Xanthine dehydrogenase, iron-sulfur cluster and FAD-binding subunit A (1.17.1.4)
  xdhB (RED65_04295): Xanthine dehydrogenase, molybdenum binding subunit (EC 1.17.1.4)
  xdhC (RED65_04300): XdhC protein (assists in molybdopterin insertion into xanthine dehydrogenase)
  allC (RED65_04305): Allantoicase (EC 3.5.3.4)
  pucL (RED65_04310): Uricase (EC 1.7.3.3)
  pucM (RED65_04315): Hydroxyisourate hydrolase (EC 3.5.2.17)
  allA (RED65_04320): Ureidoglycolate hydrolase (EC 3.5.3.19)
  guaD (RED65_04325): Guanine deaminase (EC 3.5.4.3)
  COG3748 (RED65_04330): Predicted inner membrane protein

Regulon: RutR regulon
Biological process: Pyrimidine utilization
Effector: Uracil
Regulator family: TetR
Regulator locus tag: RED65_04280
Regulog: RutR - Oceanospirillales/Alteromonadales
